Pathway figure: Central Neural Circuits Orchestrating Thermogenesis, Sleep-Wakefulness States and General Anesthesia States
Paper: Central Neural Circuits Orchestrating Thermogenesis, Sleep-Wakefulness States and General Anesthesia States. Jiayi Wu, et al. Curr Neuropharmacol. 2022 Jan 10;20(1):223-253. PMC9199556, F6
Text mining of the figure suggests these Homo sapiens genes: MPO, PTGDS, TRPV2
Text mining of the figure suggests these Mus musculus genes: Mpo, Ptgds, Trpv2

Caption: A model of central neural circuits regulated by the acute light exposure/circadian photoentrainment. The acute green/white light stimuli may be transmitted by the Brn3b+ ipRGCs→POA pathway to promote sleep and decrease Tcore, while the blue light may stimulate the Brn3b- ipRGCs→SCN pathway to promote wakefulness as well as emergence from general anesthesia. The circadian rhythm of Tcore and SWs may also be regulated by the Brn3b- ipRGCs→SCN pathway. The SCN neurons that co-express TRPV2 and PKR2 are mutually innervated with the PKR2+ DRN neurons to regulate the circadian rhythm. The Ptgds+ SCN neurons may release thermoregulatory PGD2 to the POA to regulate the circadian oscillation of Tcore. The DRNVgat neurons inhibit the MPO neurons to modulate Tcore. Together with other regulatory circuits, different light signals are able to regulate Tcore, SWs and general anesthetic states (GAs). Full lines represent light-related/circadian projections and dotted line represents simplex thermoregulatory projection.
